Relations of Homo sapiens OTOL1 in Comparative Toxicogenomics Database, through Pathway Commons

OTOL1 is affected by Resveratrol [PMID 23557933]; benzo[a]pyrene [PMID 27901495]; triclosan [PMID 30510588]; valproic acid [PMID 29154799].